One subsystem of iJO1366, a genome-scale metabolic model of Escherichia coli str. K-12 substr. MG1655: 112 reactions and 82 genes.

1. Silver transport out via proton antiport
   Silver [cytosol] + H+ [extracellular space] -> Silver [extracellular space] + H+ [cytosol]
   Genes: cusC and cusF and cusB and cusA

2. Calcium / sodium antiporter (1:1)
   Calcium [cytosol] + Sodium [periplasm] <-> Calcium [periplasm] + Sodium [cytosol]
   Genes: yrbG

3. Calcium (Ca+2) transport out via proton antiport (periplasm)
   Calcium [cytosol] + H+ [periplasm] -> Calcium [periplasm] + H+ [cytosol]
   Genes: chaA

4. Chloride transport out via proton antiport (2:1) (periplasm)
   2 Chloride [periplasm] + H+ [cytosol] -> 2 Chloride [cytosol] + H+ [periplasm]
   Genes: clcA or clcB

5. Coprogen(Fe(III)) reductase
   2 Coprogen + FADH2 -> 2 Coprogen unloaded (no Fe(III)) + FAD + 2 Fe2+ + 2 H+  (cytosol)

6. Coprogen unloaded secretion
   Coprogen unloaded (no Fe(III)) [cytosol] + H+ [periplasm] -> Coprogen unloaded (no Fe(III)) [periplasm] + H+ [cytosol]

7. Coprogen unloaded secretion (extracellular)
   Coprogen unloaded (no Fe(III)) [periplasm] + H+ [periplasm] -> Coprogen unloaded (no Fe(III)) [extracellular space] + H+ [cytosol]

8. Coprogen Fe-loading reaction (spontaneaous)
   Coprogen unloaded (no Fe(III)) + Iron (Fe3+) -> Coprogen  (extracellular space)
   Genes: none (spontaneous)

9. Iron (Fe+2) transport out via proton antiport (periplasm)
   Fe2+ [cytosol] + H+ [periplasm] -> Fe2+ [periplasm] + H+ [cytosol]
   Genes: fieF

10. Iron (II) transport via ABC system (periplasm)
   ATP [cytosol] + Fe2+ [periplasm] + H2O [cytosol] -> ADP [cytosol] + Fe2+ [cytosol] + H+ [cytosol] + Phosphate [cytosol]
   Genes: feoB

11. Iron (II) transport in via proton symport (periplasm)
   Fe2+ [periplasm] + H+ [periplasm] -> Fe2+ [cytosol] + H+ [cytosol]
   Genes: mntH

12. Iron (+2) transport in via permease (no H+)
   Fe2+ [periplasm] -> Fe2+ [cytosol]
   Genes: zupT

13. Ferroxidase, EC 1.16.3.1
   4 Fe2+ + 4 H+ + O2 -> 4 Iron (Fe3+) + 2 H2O  (periplasm)
   Genes: cueO

14. Iron (III) transport via ABC system (periplasm to cytoplasm), EC 3.6.3.30
   ATP [cytosol] + Iron (Fe3+) [periplasm] + H2O [cytosol] -> ADP [cytosol] + Iron (Fe3+) [cytosol] + H+ [cytosol] + Phosphate [cytosol]

15. Coprogen(Fe(III)) reductase
   2 Coprogen + Reduced FMN -> 2 Coprogen unloaded (no Fe(III)) + 2 Fe2+ + FMN + 2 H+  (cytosol)

16. Coprogen(Fe(III)) reductase
   2 Coprogen + Reduced riboflavin -> 2 Coprogen unloaded (no Fe(III)) + 2 Fe2+ + 2 H+ + Riboflavin  (cytosol)

17. Cyanide sulfurtransferase (periplasmic), EC 2.8.1.1
   Hydrogen cyanide + Thiosulfate -> H+ + Sulfite + Thiocyanate  (periplasm)
   Genes: pspE

18. Aerobactin reductase
   2 Aerobactin + FADH2 -> 2 Aerobactin minus Fe3 + FAD + 2 Fe2+ + 2 H+  (cytosol)

19. Aerobactin secretion (to periplasm)
   Aerobactin minus Fe3 [cytosol] + H+ [periplasm] -> Aerobactin minus Fe3 [periplasm] + H+ [cytosol]

20. Aerobactin reductase
   2 Aerobactin + Reduced FMN -> 2 Aerobactin minus Fe3 + 2 Fe2+ + FMN + 2 H+  (cytosol)

21. Aerobactin reductase
   2 Aerobactin + Reduced riboflavin -> 2 Aerobactin minus Fe3 + 2 Fe2+ + 2 H+ + Riboflavin  (cytosol)

22. Copper (Cu +1) ABC transporter (periplasm), EC 3.6.3.54
   ATP [cytosol] + Cu+ [cytosol] + H2O [cytosol] -> ADP [cytosol] + Cu+ [periplasm] + H+ [cytosol] + Phosphate [cytosol]
   Genes: copA

23. Cuprous Oxidase (Cu+1), EC 1.16.3
   4 Cu+ + 4 H+ + O2 -> 4 Copper + 2 H2O  (periplasm)
   Genes: cueO

24. Copper transport in via permease (no H+)
   Copper [periplasm] -> Copper [cytosol]
   Genes: zupT

25. Copper (Cu+2) ABC transporter (periplasm), EC 3.6.3.4
   ATP [cytosol] + Copper [cytosol] + H2O [cytosol] -> ADP [cytosol] + Copper [periplasm] + H+ [cytosol] + Phosphate [cytosol]
   Genes: zntA

26. Aerobactin Fe-loading reaction (spontaneous)
   Aerobactin minus Fe3 + Iron (Fe3+) -> Aerobactin  (extracellular space)
   Genes: none (spontaneous)

27. FMNH2-dependent monooxygenase, EC 1.14.14.5
   Reduced FMN + Isethionic acid + O2 -> FMN + Glycolaldehyde + H2O + H+ + Sulfite  (cytosol)
   Genes: ssuD

28. FMNH2-dependent monooxygenase (methanesulfonate), EC 1.14.14.34, 1.14.14.5
   Reduced FMN + Methanesulfonate + O2 -> Formaldehyde + FMN + H2O + H+ + Sulfite  (cytosol)
   Genes: ssuD

29. FMNH2-dependent monooxygenase (ethanesulfonate)
   Ethanesulfonate + Reduced FMN + O2 -> Acetaldehyde + FMN + H2O + H+ + Sulfite  (cytosol)
   Genes: ssuD

30. FMNH2-dependent monooxygenase (butanesulfonate), EC 1.14.14.5
   Butanesulfonate + Reduced FMN + O2 -> Butanal + FMN + H2O + H+ + Sulfite  (cytosol)
   Genes: ssuD

31. FMNH2-dependent monooxygenase (sulfoacetate)
   Reduced FMN + O2 + Sulfoacetate -> FMN + Glyoxylate + H2O + H+ + Sulfite  (cytosol)
   Genes: ssuD

32. Iron transport from ferric-dicitrate via ABC system (periplasm)
   ATP [cytosol] + Fe(III)dicitrate [periplasm] + H2O [cytosol] -> ADP [cytosol] + 2 Citrate [cytosol] + Iron (Fe3+) [cytosol] + H+ [cytosol] + Phosphate [cytosol]
   Genes: fecB and fecC and fecD and fecE

33. Ferric 2,3-dihydroxybenzoylserine transport via ABC system (periplasm)
   ATP [cytosol] + Ferric 2,3-dihydroxybenzoylserine [periplasm] + H2O [cytosol] -> ADP [cytosol] + Ferric 2,3-dihydroxybenzoylserine [cytosol] + H+ [cytosol] + Phosphate [cytosol]
   Genes: fepB and fepC and fepD and fepG

34. Release of Fe(III) from ferric 2,3-dihydroxybenzoylserine
   Ferric 2,3-dihydroxybenzoylserine -> 2,3-dihydroxybenzoylserine + Iron (Fe3+)  (cytosol)

35. Ferric-dicitrate transport via ABC system (periplasm)
   ATP [cytosol] + Fe(III)hydroxamate [periplasm] + H2O [cytosol] -> ADP [cytosol] + Fe(III)hydroxamate [cytosol] + H+ [cytosol] + Phosphate [cytosol]
   Genes: fhuB and fhuC and fhuD

36. Fe(III)hydroxamate reductase
   FADH2 + 2 Fe(III)hydroxamate -> FAD + 2 Fe2+ + 2 Fe(III)hydoxamate, unloaded + 2 H+  (cytosol)

37. Fe(III)hydroxamate unloaded secretion
   Fe(III)hydoxamate, unloaded [cytosol] + H+ [periplasm] -> Fe(III)hydoxamate, unloaded [periplasm] + H+ [cytosol]

38. Fe(III)hydroxamate unloaded secretion (extracellular)
   Fe(III)hydoxamate, unloaded [periplasm] + H+ [periplasm] -> Fe(III)hydoxamate, unloaded [extracellular space] + H+ [cytosol]

39. Fe(III) hydroxamate Fe-loading reaction (spontaneaous)
   Iron (Fe3+) + Fe(III)hydoxamate, unloaded -> Fe(III)hydroxamate  (extracellular space)
   Genes: none (spontaneous)

40. Fe(III)hydroxamate reductase
   2 Fe(III)hydroxamate + Reduced FMN -> 2 Fe2+ + 2 Fe(III)hydoxamate, unloaded + FMN + 2 H+  (cytosol)

41. Fe(III)hydroxamate reductase
   2 Fe(III)hydroxamate + Reduced riboflavin -> 2 Fe2+ + 2 Fe(III)hydoxamate, unloaded + 2 H+ + Riboflavin  (cytosol)

42. Hydrogen sulfide oxidation
   Hydrogen sulfide + 2 O2 -> 2 H+ + Sulfate  (cytosol)

43. Ferrichrome transport via ABC system (periplasm), EC 3.6.3.34
   ATP [cytosol] + Ferrichrome [periplasm] + H2O [cytosol] -> ADP [cytosol] + Ferrichrome [cytosol] + H+ [cytosol] + Phosphate [cytosol]
   Genes: fhuB and fhuC and fhuD

44. Ferrichrome reductase
   FADH2 + 2 Ferrichrome -> FAD + 2 Fe2+ + 2 Ferrichrome minus Fe(III) + 2 H+  (cytosol)

45. Ferrichrome (minus Fe) secretion (to periplasm)
   Ferrichrome minus Fe(III) [cytosol] + H+ [periplasm] -> Ferrichrome minus Fe(III) [periplasm] + H+ [cytosol]

46. Ferrichrome (minus Fe) secretion (to extracellular)
   Ferrichrome minus Fe(III) [periplasm] + H+ [periplasm] -> Ferrichrome minus Fe(III) [extracellular space] + H+ [cytosol]

47. Ferrichrome Fe(III)-loading reaction (spontaneous)
   Iron (Fe3+) + Ferrichrome minus Fe(III) -> Ferrichrome  (extracellular space)
   Genes: none (spontaneous)

48. Ferrichrome reductase
   2 Ferrichrome + Reduced FMN -> 2 Fe2+ + 2 Ferrichrome minus Fe(III) + FMN + 2 H+  (cytosol)

49. Ferrichrome reductase
   2 Ferrichrome + Reduced riboflavin -> 2 Fe2+ + 2 Ferrichrome minus Fe(III) + 2 H+ + Riboflavin  (cytosol)

50. Mercury (Hg+2) ABC transporter (periplasm)
   ATP [cytosol] + H2O [cytosol] + Mercury charged 2 [cytosol] -> ADP [cytosol] + H+ [cytosol] + Mercury charged 2 [periplasm] + Phosphate [cytosol]
   Genes: zntA

51. Mercury (Hg+2) transport out via proton antiport (periplasm)
   H+ [periplasm] + Mercury charged 2 [cytosol] -> H+ [cytosol] + Mercury charged 2 [periplasm]
   Genes: fieF

52. Fe-enterobactin transport via ABC system (periplasm), EC 3.6.3.34
   ATP [cytosol] + Fe-enterobactin [periplasm] + H2O [cytosol] -> ADP [cytosol] + Fe-enterobactin [cytosol] + H+ [cytosol] + Phosphate [cytosol]
   Genes: fepB and fepC and fepD and fepG

53. Enterochelin Esterase (Fe containing)
   Fe-enterobactin + 3 H2O -> 3 2,3-dihydroxybenzoylserine + Iron (Fe3+) + 3 H+  (cytosol)
   Genes: fes

54. Fe-enterobactin reduction (Fe(III)-unloading)
   FADH2 + 2 Fe-enterobactin -> 2 Enterochelin + FAD + 2 Fe2+ + 2 H+  (cytosol)

55. Enterochelin Esterase, EC 3.1.1
   Enterochelin + 3 H2O -> 3 2,3-dihydroxybenzoylserine + 3 H+  (cytosol)
   Genes: fes

56. Fe-enterobactin reduction (Fe(III)-unloading)
   2 Fe-enterobactin + Reduced FMN -> 2 Enterochelin + 2 Fe2+ + FMN + 2 H+  (cytosol)

57. Fe-enterobactin reduction (Fe(III)-unloading)
   2 Fe-enterobactin + Reduced riboflavin -> 2 Enterochelin + 2 Fe2+ + 2 H+ + Riboflavin  (cytosol)

58. Enterochelin transport (secretion periplasm)
   Enterochelin [periplasm] + H+ [periplasm] -> Enterochelin [extracellular space] + H+ [cytosol]
   Genes: tolC

59. Enterobactin Fe(III) binding (spontaneous)
   Enterochelin + Iron (Fe3+) -> Fe-enterobactin  (extracellular space)
   Genes: none (spontaneous)

60. Ferroxamine transport via ABC system (periplasm)
   ATP [cytosol] + Generic ferrioxamine-Fe-III [periplasm] + H2O [cytosol] -> ADP [cytosol] + Generic ferrioxamine-Fe-III [cytosol] + H+ [cytosol] + Phosphate [cytosol]
   Genes: fhuB and fhuC and fhuD

61. Ferroxamine reductase
   FADH2 + 2 Generic ferrioxamine-Fe-III -> FAD + 2 Fe2+ + 2 Ferroxamine minus Fe(3) + 2 H+  (cytosol)
   Genes: fhuF

62. Ferroxamine (minus Fe3) secretion (to periplasm)
   Ferroxamine minus Fe(3) [cytosol] + H+ [periplasm] -> Ferroxamine minus Fe(3) [periplasm] + H+ [cytosol]

63. Ferroxamine (minus Fe3) secretion (to extracellular)
   Ferroxamine minus Fe(3) [periplasm] + H+ [periplasm] -> Ferroxamine minus Fe(3) [extracellular space] + H+ [cytosol]

64. Ferroxamine Fe3-loading reaction (spontaneous)
   Iron (Fe3+) + Ferroxamine minus Fe(3) -> Generic ferrioxamine-Fe-III  (extracellular space)
   Genes: none (spontaneous)

65. Ferroxamine reductase
   2 Generic ferrioxamine-Fe-III + Reduced FMN -> 2 Fe2+ + 2 Ferroxamine minus Fe(3) + FMN + 2 H+  (cytosol)
   Genes: fhuF

66. Ferroxamine reductase
   2 Generic ferrioxamine-Fe-III + Reduced riboflavin -> 2 Fe2+ + 2 Ferroxamine minus Fe(3) + 2 H+ + Riboflavin  (cytosol)
   Genes: fhuF

67. Magnesium (Mg+2) transport in/out via proton antiport (periplasm)
   2 H+ [cytosol] + Magnesium [periplasm] <-> 2 H+ [periplasm] + Magnesium [cytosol]

68. Magnesium (+2) transport in via diffusion
   Magnesium [periplasm] -> Magnesium [cytosol]
   Genes: corA

69. Magnesium (Mg+2) ABC transporter (ubtake, periplasm), EC 3.6.3.2
   ATP [cytosol] + H2O [cytosol] + Magnesium [periplasm] -> ADP [cytosol] + H+ [cytosol] + Magnesium [cytosol] + Phosphate [cytosol]
   Genes: mgtA

70. Molybdate transport via ABC system (periplasm), EC 3.6.3.29
   ATP [cytosol] + H2O [cytosol] + Molybdate [periplasm] -> ADP [cytosol] + H+ [cytosol] + Molybdate [cytosol] + Phosphate [cytosol]
   Genes: (modA and modB and modC) or (cysA and cysU and cysW and sbp) or (cysA and cysP and cysU and cysW)

71. Ammonia reversible transport (periplasm)
   Ammonium [periplasm] <-> Ammonium [cytosol]
   Genes: amtB (can also be spontaneous)

72. Nitrious oxide transport (diffusion)
   Nitrous oxide [periplasm] <-> Nitrous oxide [cytosol]
   Genes: none (spontaneous)

73. Sodium proton antiporter (H:NA is 1.5) (periplasm)
   3 H+ [periplasm] + 2 Sodium [cytosol] -> 3 H+ [cytosol] + 2 Sodium [periplasm]
   Genes: nhaB

74. Sodium proton antiporter (H:NA is 2) (periplasm)
   2 H+ [periplasm] + Sodium [cytosol] -> 2 H+ [cytosol] + Sodium [periplasm]
   Genes: nhaA

75. Sodium transport out via proton antiport (cytoplasm to periplasm)
   H+ [periplasm] + Sodium [cytosol] -> H+ [cytosol] + Sodium [periplasm]
   Genes: mdfA or chaA

76. NO transport (diffusion)
   Nitric oxide [periplasm] <-> Nitric oxide [cytosol]
   Genes: none (spontaneous)

77. O2 transport via diffusion (periplasm)
   O2 [periplasm] <-> O2 [cytosol]
   Genes: none (spontaneous)

78. Phosphate reversible transport via symport (periplasm)
   H+ [periplasm] + Phosphate [periplasm] <-> H+ [cytosol] + Phosphate [cytosol]
   Genes: pitB or pitA

79. Phosphate transport via ABC system (uptake, periplasm), EC 3.6.3.27
   ATP [cytosol] + H2O [cytosol] + Phosphate [periplasm] -> ADP [cytosol] + H+ [cytosol] + 2 Phosphate [cytosol]
   Genes: pstA and pstB and pstC and pstS

80. Selenate transport via proton symport (periplasm)
   2 H+ [periplasm] + Selenate [periplasm] -> 2 H+ [cytosol] + Selenate [cytosol]
   Genes: cysA and cysP and cysU and cysW

81. Selenate reductase
   Menaquinol 8 + Selenate -> H2O + Menaquinone 8 + Selenite  (cytosol)
   Genes: ynfE and ynfF and ynfG and ynfH

82. Selenate glutathione reductase
   4 Reduced glutathione + 2 H+ + Selenite -> Selenodiglutathione + Oxidized glutathione + 3 H2O  (cytosol)

83. Selenate glutathione reductase II
   Selenodiglutathione + H+ + NADPH -> Glutathiolselenolate + Reduced glutathione + NADP+  (cytosol)

84. Selenate glutathione reductase III
   Glutathiolselenolate + NADPH -> Reduced glutathione + NADP+ + Selenide  (cytosol)

85. Arsenate reductase, EC 1.20.4.1
   Arsenate + 2 Reduced glutathione -> Arsenite + Oxidized glutathione + H2O  (cytosol)
   Genes: arsC and grxB

86. Selenite transport via proton symport (periplasm)
   H+ [periplasm] + Selenite [periplasm] -> H+ [cytosol] + Selenite [cytosol]
   Genes: cysA and cysP and cysU and cysW

87. SO2 transport via diffusion (periplasm)
   Sulfur dioxide [periplasm] <-> Sulfur dioxide [cytosol]
   Genes: none (spontaneous)

88. Sulfate transport in via proton symport (periplasm to cytoplasm)
   H+ [periplasm] + Sulfate [periplasm] -> H+ [cytosol] + Sulfate [cytosol]
   Genes: dauA

89. Sulfate transport via ABC system (periplasm), EC 3.6.3.25
   ATP [cytosol] + H2O [cytosol] + Sulfate [periplasm] -> ADP [cytosol] + H+ [cytosol] + Phosphate [cytosol] + Sulfate [cytosol]
   Genes: (cysA and cysP and cysU and cysW) or (modA and modB and modC) or (cysA and cysU and cysW and sbp)

90. Thiosulfate transport via ABC system (periplasm), EC 3.6.3.25
   ATP [cytosol] + H2O [cytosol] + Thiosulfate [periplasm] -> ADP [cytosol] + H+ [cytosol] + Phosphate [cytosol] + Thiosulfate [cytosol]
   Genes: (cysA and cysP and cysU and cysW) or (cysA and cysU and cysW and sbp)

91. Tungstate transport via ABC system (periplasm), EC 3.6.3.55
   ATP [cytosol] + H2O [cytosol] + Tungstate [periplasm] -> ADP [cytosol] + H+ [cytosol] + Phosphate [cytosol] + Tungstate [cytosol]
   Genes: modA and modB and modC

92. Cadmium (Cd+2) ABC transporter (periplasm), EC 3.6.3.46, 3.6.3.3
   ATP [cytosol] + Cadmium [cytosol] + H2O [cytosol] -> ADP [cytosol] + Cadmium [periplasm] + H+ [cytosol] + Phosphate [cytosol]
   Genes: zntA

93. Cadmium (+2) transport in via permease (no H+)
   Cadmium [periplasm] -> Cadmium [cytosol]
   Genes: zupT

94. Cadmium (Cd+2) transport out via proton antiport (periplasm)
   Cadmium [cytosol] + H+ [periplasm] -> Cadmium [periplasm] + H+ [cytosol]
   Genes: fieF or zitB

95. Cobalt (Co+2) ABC transporter (periplasm)
   ATP [cytosol] + Co2+ [cytosol] + H2O [cytosol] -> ADP [cytosol] + Co2+ [periplasm] + H+ [cytosol] + Phosphate [cytosol]
   Genes: zntA

96. Cobalt transport in via permease (no H+)
   Co2+ [periplasm] -> Co2+ [cytosol]
   Genes: zupT or corA

97. Cobalt (Co+2) transport out via proton antiport (periplasm)
   Co2+ [cytosol] + H+ [periplasm] -> Co2+ [periplasm] + H+ [cytosol]
   Genes: zitB or fieF

98. Potassium ABC transporter (periplasm), EC 3.6.3.10, 3.6.3.12
   ATP [cytosol] + H2O [cytosol] + Potassium [periplasm] -> ADP [cytosol] + H+ [cytosol] + Potassium [cytosol] + Phosphate [cytosol]
   Genes: (kdpA and kdpB and kdpC) or (kdpA and kdpB and kdpC and kdpF)

99. Potassium transport out via proton antiport (periplasm)
   H+ [periplasm] + Potassium [cytosol] -> H+ [cytosol] + Potassium [periplasm]
   Genes: chaA or mdfA or kefB or kefC

100. Potassium transport in via proton symport (periplasm)
   H+ [periplasm] + Potassium [periplasm] -> H+ [cytosol] + Potassium [cytosol]
   Genes: (sapD and trkA and trkH) or kch or (sapD and trkA and trkG) or kup

101. Manganese (Mn+2) transport out via proton antiport (periplasm)
   H+ [periplasm] + Manganese [cytosol] -> H+ [cytosol] + Manganese [periplasm]
   Genes: fieF or zitB

102. Manganese transport in via permease (no H+)
   Manganese [periplasm] -> Manganese [cytosol]
   Genes: zupT

103. Nickle (Ni+2) ABC transporter (periplasm), EC 3.6.3.24
   ATP [cytosol] + H2O [cytosol] + Nickel [cytosol] -> ADP [cytosol] + H+ [cytosol] + Nickel [periplasm] + Phosphate [cytosol]
   Genes: zntA

104. Nickel (+2) transport in via permease (no H+)
   Nickel [periplasm] -> Nickel [cytosol]
   Genes: corA

105. Nickle (Ni+2) transport out via proton antiport (periplasm)
   H+ [periplasm] + Nickel [cytosol] -> H+ [cytosol] + Nickel [periplasm]
   Genes: fieF or zitB

106. Nickel transport via ABC system (uptake, periplasm), EC 3.6.3.24
   ATP [cytosol] + H2O [cytosol] + Nickel [periplasm] -> ADP [cytosol] + H+ [cytosol] + Nickel [cytosol] + Phosphate [cytosol]
   Genes: (nikA and nikB and nikC and nikD and nikE) or mgtA

107. Nitrite transport in via proton symport, reversible (periplasm)
   H+ [periplasm] + Nitrite [periplasm] <-> H+ [cytosol] + Nitrite [cytosol]
   Genes: nirC or narK

108. Nitrate transport in via nitrite antiport (periplasm)
   Nitrite [cytosol] + Nitrate [periplasm] -> Nitrite [periplasm] + Nitrate [cytosol]
   Genes: narK or narU

109. Zinc (Zn+2) ABC transporter, efflux (periplasm), EC 3.6.3.5
   ATP [cytosol] + H2O [cytosol] + Zinc [cytosol] -> ADP [cytosol] + H+ [cytosol] + Phosphate [cytosol] + Zinc [periplasm]
   Genes: zntA

110. Zinc transport in via permease (no H+)
   Zinc [periplasm] -> Zinc [cytosol]
   Genes: zupT

111. Zinc (Zn+2) transport out via proton antiport (periplasm)
   H+ [periplasm] + Zinc [cytosol] -> H+ [cytosol] + Zinc [periplasm]
   Genes: fieF or zitB

112. Zinc (Zn+2) transport via ABC system (periplasm), EC 3.6.3.5
   ATP [cytosol] + H2O [cytosol] + Zinc [periplasm] -> ADP [cytosol] + H+ [cytosol] + Phosphate [cytosol] + Zinc [cytosol]
   Genes: znuA and znuB and znuC

Genes: cusC, cusF, cusB, cusA, yrbG, arsC, grxB, zntA, fieF, zitB, zupT, chaA, clcA, clcB, corA, pspE, cueO, copA, fes, ssuD, feoB, mntH, fecB, fecC, fecD, fecE, fepB, fepC, fepD, fepG, fhuB, fhuC, fhuD, tolC, fhuF, kdpA, kdpB, kdpC, kdpF, sapD, trkA, trkH, kch, trkG, kup, mdfA, kefB, kefC, mgtA, modA, modB, modC, cysA, cysU, cysW, sbp, cysP, amtB, nikA, nikB, nikC, nikD, nikE, nirC, narK, nhaB, narU, nhaA, pitB, pitA, pstA, pstB, pstC, pstS, ynfE, ynfF, ynfG, ynfH, dauA, znuA, znuB, znuC

Subsystem: Inorganic Ion Transport and Metabolism